MNXR164421: reaction in the MetaNetX namespace

Reaction: marneral (MNXM5216) + a reduced flavin (MNXM728238) + O2 (MNXM735438) = an oxidized flavin (MNXM729100) + 23-hydroxymarneral (MNXM819058) + H2O (WATER)
Not balanced or not checked.
Compounds:
- marneral (MNXM5216; chebi:63465), C30H50O, charge 0, SMILES CC(C)=CCC/C(C)=C/CC/C(C)=C/CC[C@]1(C)[C@H](C)CCC(=C(C)C)[C@H]1CCC=O
- a reduced flavin (MNXM728238; chebi:62787), C12H11N4O2*, charge 0, SMILES [*]N1C2=CC(C)=C(C)C=C2NC2=C1NC(=O)NC2=O
- O2 (MNXM735438; chebi:15379), O2, charge 0, SMILES O=O
- an oxidized flavin (MNXM729100; chebi:60531), C12H8N4O2*, charge -1, SMILES [*]N1C2=CC(C)=C(C)C=C2N=C2C(=O)[N-]C(=O)N=C21
- 23-hydroxymarneral (MNXM819058; metacycM:CPD-21325), C30H50O2, charge 0, SMILES CC(C)=CCC/C(C)=C/CC/C(C)=C/CC[C@]1(C)[C@H](C)CC/C(=C(\C)CO)[C@H]1CCC=O
- H2O (WATER; mnx:WATER), H2O, charge 0, SMILES [H]O[H]
EC numbers: 1.14.14.M30

The same reaction in each source database:
- MetaCyc RXN-19693: marneral + dioxygen + a reduced [NADPH-hemoprotein reductase] => 23-hydroxymarneral + an oxidized [NADPH-hemoprotein reductase] + H2O
